Curated lipid reactions of one Arabidopsis thaliana enzyme (SwissLipids):

1. gamma-tocopherol <= 2,3-dimethyl-6-phytylbenzene-1,4-diol (RHEA:37985)
2. gamma-tocotrienol <= 6-geranylgeranyl-2,3-dimethylbenzene-1,4-diol (RHEA:38025)

The entry described above is VTE1 (Tocopherol cyclase, chloroplastic, Q94FY7), Arabidopsis thaliana.